Protein complexes predicted from mass spectrometry experiments, hu.MAP 3.0, confidence level 2 of 6 (1 is the highest)
Organism: Homo sapiens
Each line gives the genes, then the name.

NOL9, WDR18, SENP3, LAS1L -> Complex 05508.1
ZSWIM8, GPRASP2, TCF25 -> Complex 05509.1
INTS5, INTS9, INTS7 -> Complex 05510.1
NDST3, NDST2, NDST4 -> Complex 05511.1
HMGB3, METAP2, DNAJC27 -> Complex 05512.1
GCSH, RNF144A -> Complex 05513.1
AHSA1, PSEN2, IRF3 -> Complex 05514.1
KLHL5, TRIM2 -> Complex 05515.1
TPT1, NHSL2 -> Complex 05516.1
NASP, HIRA, P62805, P68431, CHAF1A, CHAF1B, UBN2, IPO4, TONSL, UBN1, ASF1B, ASF1A, CABIN1 -> Complex 05517.1
SCO2, VPS4A -> Complex 05518.1
ZNF888, ZNF691 -> Complex 05519.1
HGS, ADGRA3, STAM, TGM7 -> Complex 05520.1
CCDC15, RNF187, TRIM44, DACH2, DACH1, TRIM17 -> Complex 05521.1
CAPN15, NBEAL1, PRICKLE1, NRSN2, ANKIB1, KCNE3 -> Complex 05522.1
PDE12, GET4 -> Complex 05523.1
ST8SIA3, HFE -> Complex 05524.1
UBA6, RTL10, TMEM255B, FAM81B -> Complex 05525.1
USP46, DMWD -> Complex 05526.1
ERC2, PLXNA2, MFAP4, LOXL1 -> Complex 05527.1
DEDD, FBXO21, CCNF, SKP1, CUL1, FBXO31, FBXW9, FBXL16, FBXO36, FBH1, KDM2B, FBXL8, FBXL18, FBXL15, FBXO44, FBXO4, KDM2A -> Complex 05528.1
MCM4, MCM5, MCM7, MCM2, MCM6, MCMBP -> Complex 05529.1
PCNA, FANCM -> Complex 05530.1
N4BP1, HAO2 -> Complex 05531.1
ITGA2, ITGA6, ITGA3, CD151, CACNA2D1, ITGA7 -> Complex 05532.1
PRF1, SPRING1, ADAM30 -> Complex 05533.1
DEMA1, PPP1R37, PPP1CA, KANK3, CSRNP2, SHOC2 -> Complex 05534.1
MMP15, GOLGA2, BLZF1, GORASP2, TMED7 -> Complex 05535.1
MAPKAPK2, RSRC2 -> Complex 05536.1
NBN, ASTN2, RAD50 -> Complex 05537.1
CYB5B, PUM1, CELF3, CELF5 -> Complex 05538.1
NCR1, LACC1, TRMT13, OSER1 -> Complex 05539.1
RPS27A, FAM78B, THAP7 -> Complex 05540.1
NXF3, NXT2 -> Complex 05541.1
LAMTOR5, LAMTOR4, RRAGB, SMYD5, LAMTOR1, RRAGA, RPTOR, SLC38A9, RRAGC, RRAGD, LAMTOR3, LAMTOR2 -> Complex 05542.1
MYL3, IQGAP1, MYL6, IQGAP2, MYH14 -> Complex 05543.1
ST8SIA5, MAN1A2 -> Complex 05544.1
SYMPK, CPEB1, CSTF2T -> Complex 05545.1
EFR3A, RAET1L, ZDHHC23, CCNY, C12orf75 -> Complex 05546.1
B4GALT2, ARHGAP4, LENG9 -> Complex 05547.1
